Drug: Gocatamig (USAN/INN)
KEGG drug D13282

Properties
- Formula: C2337H3579N653O737S13
- Exact mass: 52998.9021
- Mol weight: 53031.23
- Type: Peptide Trispecific antibody
- Sequence: EVQLVESGGG LVQPGGSLKL SCAASGFTFN KYAINWVRQA PGKGLEWVAR IRSKYNNYAT YYADQVKDRF TISRDDSKNT AYLQMNNLKT EDTAVYYCVR HANFGNSYIS YWAYWGQGTL VTVSSGGGGS GGGGSGGGGS QTVVTQEPSL TVSPGGTVTL TCASSTGAVT SGNYPNWVQQ KPGQAPRGLI GGTKFLVPGT PARFSGSLLG GKAALTLSGV QPEDEAEYYC TLWYSNRWVF GGGTKLTVLG GGGSGGGSEV QLVESGGGLV QPGNSLRLSC AASGFTFSKF GMSWVRQAPG KGLEWVSSIS GSGRDTLYAD SVKGRFTISR DNAKTTLYLQ MNSLRPEDTA VYYCTIGGSL SVSSQGTLVT VSSGGGGSGG GSEVQLVESG GGLVQPGGSL TLSCAASSSS VSLLSLAWYR QAPGKKRELV AGISDDGSIV YMDSVKGRFT ISRDNAKNSV YLQMNSLRAE DTAVYYCYAY SWITRSPYWG QGTLVTVSSH HHHHH (Disulfide bridge: 22-98, 162-230, 280-354, 404-477)

Efficacy
- Antineoplastic

Targets
- CD3E
- ALB
- DLL3

Pathways of the targets
- Notch signaling pathway (hsa04330)
- Hematopoietic cell lineage (hsa04640)
- Th1 and Th2 cell differentiation (hsa04658)
- Th17 cell differentiation (hsa04659)
- T cell receptor signaling pathway (hsa04660)
- Pathways in cancer (hsa05200)

Classification
- Target-based classification of drugs > Cell surface molecules and ligands > Other cell surface molecules > CD molecules > CD3E
- Target-based classification of drugs > Not elsewhere classified > Environmental information processing > Notch signaling > DLL3
- Target-based classification of drugs > Not elsewhere classified > Organismal systems > Circulatory system > ALB

Cross-references
- CAS: 2851862-91-2
- PubChem: 527701185
